# AGO2-FXR1 complex

Organism: Homo sapiens
Source: CORUM
Cell line: HEK293 cells
Purification: affinity chromatography technology; anti bait coimmunoprecipitation; cross-linking study
Reference: PMID 17382880

AGO2 functions as translational activator during serum-starved conditions.

Subunits (2):
- AGO2 (argonaute RISC catalytic component 2): Protein argonaute-2
- FXR1 (FMR1 autosomal homolog 1): RNA-binding protein FXR1

Synonyms: AGO2-FXR1-TNF(alpha)ARE-RNP complex
Functions: RNA binding; cytoplasm; regulation of translation
